# Acute Myeloid Leukemia (part 1 of 3)
Organism: Homo sapiens
SIGNOR pathway: SIGNOR-AMLView

Regardless of its etiology, the pathogenesis of AML involves the abnormal proliferation and differentiation of a clonal population of myeloblasts in bone marrow. These proliferative, abnormally or poorly differentiated myeloid cells infiltrate bone marrow, blood and other tissues. According to the two-hits model, most cases of AML originate from combinations of two mutations that i) activate pro-proliferative pathways (FLT3, K/NRAS, STAT3, JAK2, ABL1 and KIT) or affect genomic stability or repair (NPM1, TP53) and ii) mutations impairing normal hematopoietic differentiation (CBF, MLL, EVI1/MECOM, TEL/ETV6, RARA,TET2, CEBPA) or DNA-methylation related genes (DNMT3A, TET2, IDH-1 and IDH-2).

Causal relations, from stimulus to outcome:
RUNX1 (Runt-related transcription factor 1) is a component of Core Binding Factor complex (complex).
  Evidence (PMID 12495904; Homo sapiens): The core binding factor (CBF) transcription complex, consisting of the interacting proteins RUNX1 and CBFβ, is essential for normal hematopoiesis

MEN1 (Menin) up-regulates Proliferation (phenotype) (indirect).
  Evidence (PMID 16415155; Mus musculus): We also found that menin is important for the proliferation of MLL oncoprotein-transformed myeloid cells, pointing to a paradoxically oncogenic role for the tumor suppressor menin in proliferation of transformed myeloid cells.

MEN1 up-regulates the activity of MLL-AF4 (fusion protein) by binding.
  Evidence (PMID 16239140; Mus musculus, myeloid progenitor cell): We demonstrate here that oncogenic MLL fusion proteins retain an ability to stably associate with menin through a high-affinity, amino-terminal, conserved binding motif and that this interaction is required for the initiation of MLL-mediated leukemogenesis.These results demonstrate that a human oncoprotein is critically dependent on direct physical interaction with a tumor suppressor protein for its oncogenic activity[...].

MEN1 down-regulates NfKb-p65/p50 (complex) by binding.
  Evidence (PMID 11526476; Homo sapiens): Menin represses p65-mediated transcriptional activation on nf-kappab sites in a dose-dependent and specific manner.

MEN1 up-regulates the activity of KMT2A by binding.
  Evidence (PMID 15640349; Homo sapiens, HeLa cell): However, menin dramatically increases the amount of MLL bound at the p27Kip1 and p18Ink4c loci, suggesting that it either directly or indirectly promotes MLL recruitment to these targets. Once recruited, MLL could enhance transcription by a number of mechanisms.Overall, the data suggest that transcriptional regulation by menin involves increasing MLL protein association with target loci.

MEN1 up-regulates the activity of MLL-AF9 (fusion protein) by binding.
  Evidence (PMID 16239140; Mus musculus, myeloid progenitor cell): We demonstrate here that oncogenic MLL fusion proteins retain an ability to stably associate with menin through a high-affinity, amino-terminal, conserved binding motif and that this interaction is required for the initiation of MLL-mediated leukemogenesis.These results demonstrate that a human oncoprotein is critically dependent on direct physical interaction with a tumor suppressor protein for its oncogenic activity[...].

MEN1 up-regulates the activity of MLL-ENL (fusion protein) by binding.
  Evidence (PMID 16239140; Mus musculus, myeloid progenitor cell): We demonstrate here that oncogenic MLL fusion proteins retain an ability to stably associate with menin through a high-affinity, amino-terminal, conserved binding motif and that this interaction is required for the initiation of MLL-mediated leukemogenesis.These results demonstrate that a human oncoprotein is critically dependent on direct physical interaction with a tumor suppressor protein for its oncogenic activity[...].

MEN1 increases the expression of HOXA9 by methylation.
  Evidence (PMID 16415155; Homo sapiens, myeloid progenitor cell): Men1 excision causes reduction of Hoxa9 expression, colony formation by hematopoietic progenitors, and the peripheral white blood cell count. Menin directly activates Hoxa9 expression, at least in part, by binding to the Hoxa9 locus, facilitating methylation of H3K4, and recruiting the methylated H3K4 binding protein chd1 to the locus.

KITLG (Kit ligand) up-regulates KIT by binding.
  Evidence (PMID 1698556; Homo sapiens): We have also provided biological and physical evidence that scf is a ligand for the c-kit receptor.

KITLG up-regulates the activity of KIT by binding.
  Evidence (PMID 17259966; Homo sapiens): The most relevant and still unique mast-cell growth factor is SCF, which is the ligand of KIT, a receptor with tyrosine-kinase activity that is expressed on the surface of all human and murine mast cells

FLT3LG (Fms-related tyrosine kinase 3 ligand) up-regulates FLT3 by binding.
  Evidence (PMID 10080542; Homo sapiens): Flt3 ligand (fl) is an early-acting potent co-stimulatory cytokine that regulates proliferation and differentiation of a number of blood cell lineages. Its receptor flt3/flk2 belongs to class iii receptor tyrosine kinases that also include the receptors for colony-stimulating factor 1
  Evidence (PMID 12681969; Homo sapiens, leukemia cell): Flt3 is activated by binding of its natural flt3-ligand (flt3-l),

ASXL1 (Polycomb group protein ASXL1) down-regulates Proliferation (phenotype) (indirect).
  Evidence (PMID 26470845; Mus musculus): Consistently, our results show that ASXL1 mutations are associated with lower expression levels of p15INK4B and a proliferative advantage of hematopoietic progenitors in primary bone marrow cells, and that depletion of ASXL1 in multiple cell lines results in resistance to growth inhibitory signals.

ASXL1 up-regulates the activity of RXRA by binding.
  Evidence (PMID 16606617; Homo sapiens, HeLa cell): In this study, we demonstrate that mammalian ASXL1 interacts with the AF-2 AD core of RAR (and RXR) through a novel, promiscuous NR box (LVMQLL) and enhances transcriptional activity of the receptors in certain cells.

ASXL1 increases the expression of CDKN2A by transcriptional regulation.
  Evidence (PMID 29967380; Mus musculus): Modeling ASXL1 mutation revealed impaired hematopoiesis caused by derepression of p16Ink4a through aberrant PRC1-mediated histone modification. These results indicated that loss of protein interaction between Asxl1 mutant and Bmi1 affected the activity of PRC1, and subsequent derepression of p16Ink4a by aberrant histone ubiquitination could induce cellular senescence, resulting in low-risk MDS-like phenotypes in Asxl1G643fs/+ mice.

ASXL1 represses the expression of HOXA9 by transcriptional regulation (indirect).
  Evidence (PMID 22897849; Homo sapiens): ASXL1 siRNA in human primary CD34+ cells form cord blood results in upregulation of HOXA5 and HOXA9 with ASXL1 knockdown (KD) as revealed by quantitative real-time PCR

AML1-ETO (fusion protein) down-regulates the activity of CEBPA by binding.
  Evidence (PMID 11283671; Homo sapiens, U-937 cell): AML1–ETO inhibits CEBPA autoregulation in myeloid cells.[…]It was also demonstrated that AML1–ETO and C/EBPα physically interact in vivo.
  Evidence (PMID 11283671; Homo sapiens, leukemia cell): Here we show that AML1–ETO blocks C/EBPα –dependent activation of its own promoter and thereby inhibits autoregulation.

AML1-ETO (fusion protein) down-regulates the activity of SPI1 by binding.
  Evidence (PMID 18519037; Homo sapiens, CV-1 cell): We found that AML1-ETO is able to inhibit Sp1 transactivity. We also found that this inhibition of Sp1 transactivity by AML1-ETO is achieved by interaction between Sp1 and RUNT domain of AML1

AML1-ETO (fusion protein) represses the expression of JAK2 by transcriptional regulation (indirect).
  Evidence (PMID 22740448; Mus musculus, leukemia cell): Chromosome translocation 8q22;21q22 [t(8;21)] is commonly associated with acute myeloid leukemia (AML), and the resulting AML1-ETO fusion proteins are involved in the pathogenesis of AML. To identify novel molecular and therapeutic targets, we performed combined gene expression microarray and promoter occupancy (ChIP-chip) profiling using Lin(-)/Sca1(-)/cKit(+) cells, the major leukemia cell population, from an AML mouse model induced by AML1-ETO9a (AE9a).CD45, a protein tyrosine phosphatase and a negative regulator of cytokine/growth factor receptor and JAK/STAT signaling, is among those targets. Its expression is substantially down-regulated in leukemia cells. Consequently, JAK/STAT signaling is enhanced.

AML1-ETO (fusion protein) down-regulates CDKN2A by transcriptional regulation.
  Evidence (PMID 12091906; Homo sapiens): We have identified the p14(ARF) tumor suppressor, a mediator of the p53 oncogene checkpoint, as a direct transcriptional target of AML1 ETO.

AML1-ETO (fusion protein) represses the expression of PTPRC by transcriptional regulation (indirect).
  Evidence (PMID 22740448; Mus musculus, leukemia cell): Chromosome translocation 8q22;21q22 [t(8;21)] is commonly associated with acute myeloid leukemia (AML), and the resulting AML1-ETO fusion proteins are involved in the pathogenesis of AML. To identify novel molecular and therapeutic targets, we performed combined gene expression microarray and promoter occupancy (ChIP-chip) profiling using Lin(-)/Sca1(-)/cKit(+) cells, the major leukemia cell population, from an AML mouse model induced by AML1-ETO9a (AE9a).CD45, a protein tyrosine phosphatase and a negative regulator of cytokine/growth factor receptor and JAK/STAT signaling, is among those targets. Its expression is substantially down-regulated in leukemia cells. Consequently, JAK/STAT signaling is enhanced.

AML1-ETO (fusion protein) down-regulates the activity of Core Binding Factor complex (complex) by binding.
  Evidence (PMID 15829516; Homo sapiens): Two classes of models can describe how AML1-ETO could interfere with normal AML1 activity. First, because AML1-ETO has the potential to interact with AML1 co-factors (such as CBFβ) through its RD, it could act as a dominant-negative molecule by competing with AML1 for these co-factors. Although AML1-ETO has been shown to interact with CBFβ and repress the expression of AML1-regulated genes in vitro and in cell culture, the available data do not distinguish between these two models.

AML1-ETO (fusion protein) increases the expression of KIT by transcriptional regulation (indirect).
  Evidence (PMID 29236325; Homo sapiens): We report here that AML1/ETO transactivates c-KIT expression through directly binding to and mediating the long-range interaction between the promoter and intronic enhancer regions of c-KIT.

CBFbeta-MYH11 (fusion protein) down-regulates the activity of Core Binding Factor complex (complex) by relocalization (indirect).
  Evidence (PMID 9632809; Homo sapiens, JURKAT cell): The polyomavirus enhancer binding protein 2 (PEBP2)/core binding factor (CBF) is a transcription factor composed of two subunits, α and β. The gene encoding the β subunit is disrupted by inv(16), resulting in the formation of a chimeric protein, β-SMMHC, which is associated with acute myelogenous leukemia.Thus, the result suggess that β-SMMHC inhibits PEBP2-mediated transcription via cytoplasmic sequestration of the α subunit.

CBFbeta-MYH11 (fusion protein) down-regulates Differentiation (phenotype) (indirect).
  Evidence (PMID 29958106; Homo sapiens): In adult hematopoiesis, allelic CBFβ-SMMHC expression alters hematopoietic stem cell (HSC) differentiation, with clonal expansion of the short-term HSCs and pre-leukemic myeloid progenitor cells

CBFbeta-MYH11 (fusion protein) down-regulates the activity of RUNX1 by binding.
  Evidence (PMID 29958106; Homo sapiens): The genes encoding CBFβ and RUNX1 are frequent targets of mutations in hematologic malignancies. The chromosome inversion inv(16)(p13;q22), found in 8% of acute myeloid leukemia (AML) cases, fuses the CBFB and MYH11 genes to produce the leukemic oncoprotein CBFβ-SMMHC. This fusion protein has higher affinity and altered stoichiometry for RUNX1 relative to the native CBFβ (Cao et al., 1997; Lukasik et al., 2002). During development, CBFβ-SMMHC expression blocks definitive hematopoiesis and embryos die at mid-gestation (Castilla et al., 1996), a similar phenotype to that of Runx1- and Cbfb-knock out embryos (Wang et al., 1996a; Wang et al., 1996b), indicating that CBFβ-SMMHC has a dominant negative effect on RUNX function.

CBFbeta-MYH11 (fusion protein) represses the expression of TP53 by transcriptional regulation (indirect).
  Evidence (PMID 9834241; Mus musculus): CBFbeta-SMMHC, Expressed in M4eo Acute Myeloid Leukemia, Reduces p53 Induction and Slows Apoptosis in Hematopoietic Cells Exposed to DNA-damaging Agents Reduced p53 induction may be caused in part by direct inhibition of p53 gene transcription, because p53 mRNA levels were reduced by CBFβ-SMMHC. Attenuated p53 induction and slowed apoptosis may contribute to leukemogenesis by CBFβ-SMMHC.

CBFbeta-MYH11 (fusion protein) down-regulates the activity of TP53 by binding.
  Evidence (PMID 26387755; Mus musculus, 32D cell): Here, we show that p53 activity is inhibited in inv(16)+ AML LSCs via interactions with the CBFβ-SMMHC (CM) fusion protein and histone deacetylase 8 (HDAC8).Altogether, these results indicate that CM fusion protein binds to p53 and impairs acetylation and activation of p53.

JAK2 (Tyrosine-protein kinase JAK2) up-regulates JAK2 by phosphorylation at Tyr868 (GSVEMCRyDPLQDNT), Tyr221 (IRAKIQDyHILTRKR), Tyr966 (QICKGMEyLGTKRYI).
  Evidence (PMID 20304997; Homo sapiens, HEK-293 cell): Tyrosines 868, 966, and 972 in the kinase domain of jak2 are autophosphorylated and required for maximal jak2 kinase activity
  Evidence (PMID 15143187; Homo sapiens, HEK-293 cell): Autophosphorylation of jak2 on tyrosines 221 and 570 regulates its activity with phosphorylation of tyrosine 221 increasing kinase activity

JAK2 up-regulates the activity of JAK2 by phosphorylation at Tyr221 (IRAKIQDyHILTRKR), Tyr637 (KFGSLDTyLKKNKNC), Tyr1007 (VLPQDKEyYKVKEPG), Tyr201 (DQTPLAIyNSISYKT), Tyr813 (NSLFTPDyELLTEND), Tyr972 (EYLGTKRyIHRDLAT).
  Evidence (PMID 15143187; Homo sapiens, HEK-293 cell): JAK2 is autophosphorylated on tyrosines 221 and 1007. tyrosines 221 and 570 in JAK2 may serve as regulatory sites in JAK2, with phosphorylation of tyrosine 221 increasing kinase activity and phosphorylation of tyrosine 570 decreasing kinase activity
  Evidence (PMID 19364823; Homo sapiens, HEK-293 cell; 16705160:The effect of Ser523 on Jak2 function was independent of Tyr570-mediated inhibition.): Analysis of in vitro autophosphorylated jak2while cytokine receptor stimulation mediates the phosphorylation of both tyr317 and tyr637, these residues oppositely regulate jak2-dependent signaling: the mutation of tyr317 enhances jak2 function, suggesting a role for the phosphorylation of tyr317 in the inhibition of jak2. Conversely, mutation of tyr637 reduces jak2 signaling, suggesting a role for the phosphorylation of this residue in the activation of jak2.
  Evidence (PMID 9111318; in vitro): Multiple autophosphorylation sites on Jak2, including Y1007 and Y1008. Activation of Jak2 catalytic activity requires phosphorylation of Y1007 in the kinase activation loop.
  Evidence (PMID 17027227; Chlorocebus aethiops, COS-7 cell): Site of Jak2 tyrosine autophosphorylation; namely, tyrosine 201. Jak2 tyrosine residue 201 was the principal mediator of SHP-2 binding as conversion of this tyrosine residue to phenylalanine abolished this interaction
  Evidence (PMID 15121872; Homo sapiens, HEK-293 cell; 16705160:The effect of Ser523 on Jak2 function was independent of Tyr570-mediated inhibition.): Tyrosine 813 is a site of jak2 autophosphorylation critical for activation of jak2 by sh2-b betawe show that phosphorylation of tyrosine 813 is required for the sh2 domain-containing adapter protein sh2-b beta to bind jak2 and to enhance the activity of jak2 and stat5b.
  Evidence (PMID 20304997; Homo sapiens, HEK-293 cell): Tyrosines 868, 966, and 972 in the kinase domain of jak2 are autophosphorylated and required for maximal jak2 kinase activity

JAK2 down-regulates the activity of JAK2 by phosphorylation at Tyr570 (VRREVGDyGQLHETE), Ser523 (GVSDVPTsPTLQRPT).
  Evidence (PMID 15143187; Homo sapiens, HEK-293 cell): JAK2 is autophosphorylated on tyrosines 221 and 1007. tyrosines 221 and 570 in JAK2 may serve as regulatory sites in JAK2, with phosphorylation of tyrosine 221 increasing kinase activity and phosphorylation of tyrosine 570 decreasing kinase activity
  Evidence (PMID 21841788; Homo sapiens): The jak2 jh2 domain functions as a negative regulator and is presumed to be a catalytically inactive pseudokinase, but the mechanism(s) for its inhibition of jak2 remains unknown. Here we show that jh2 is a dual-specificity protein kinase that phosphorylates two negative regulatory sites in jak2: ser523 and tyr570.

JAK2 acts, with unknown effect, on JAK2 by phosphorylation at Tyr1007 (VLPQDKEyYKVKEPG).
  Evidence (PMID 9111318; in vitro): Within the Jak2 kinase domain, there is a region that has considerable sequence homology to the regulatory region of the insulin receptor and contains two tyrosines, Y1007 and Y1008, that are potential regulatory sites. Y1007 and Y1008 are sites of trans- or autophosphorylation in vivo and in in vitro kinase reactions. Mutation of Y1007, or both Y1007 and Y1008, to phenylalanine essentially eliminated kinase activity, whereas mutation of Y1008 to phenylalanine had no detectable effect on kinase activity

JAK2 down-regulates JAK2 by phosphorylation at Tyr317 (TEQDLQLyCDFPNII).
  Evidence (PMID 19364823; Homo sapiens, HEK-293 cell; 16705160:the phosphorylation of Jak2 on Ser523 inhibits Jak2 activity and represents a novel mechanism for the regulation of Jak2-dependent cytokine signaling.): Analysis of in vitro autophosphorylated jak2while cytokine receptor stimulation mediates the phosphorylation of both tyr317 and tyr637, these residues oppositely regulate jak2-dependent signaling: the mutation of tyr317 enhances jak2 function, suggesting a role for the phosphorylation of tyr317 in the inhibition of jak2. Conversely, mutation of tyr637 reduces jak2 signaling, suggesting a role for the phosphorylation of this residue in the activation of jak2.

JAK2 stabilizes MYC by binding.
  Evidence (PMID 12370803; Mus musculus): In this study, we show that Jak2 is involved in c-Myc induction by inducing c-MYC mRNA and protecting c-Myc protein from 26S proteasome-dependent degradation. These results indicate that c-Myc is a downstream target of activated Jak2 in Bcr-Abl positive cells.

JAK2 up-regulates the activity of PTPN11 by phosphorylation at Tyr304 (PNEPVSDyINANIIM), Tyr327 (NSKPKKSyIATQGCL).
  Evidence (PMID 8995399; Chlorocebus aethiops, COS cell): Tyrosine residues 304 and 327 in shp-2 are phosphorylated by jaks, and phosphorylated shp-2 can associate with the downstream adapter protein grb2

JAK2 up-regulates the activity of STAT5A by phosphorylation.
  Evidence (PMID 9575217; Homo sapiens, macrophage): Jak2 kinase induces tyrosine phosphorylation, dimerization, nuclear translocation, and dna binding of a concomitantly expressed stat5 protein

JAK2 increases the expression of MYC by transcriptional regulation (indirect).
  Evidence (PMID 12370803; Mus musculus): In this study, we show that Jak2 is involved in c-Myc induction by inducing c-MYC mRNA and protecting c-Myc protein from 26S proteasome-dependent degradation. These results indicate that c-Myc is a downstream target of activated Jak2 in Bcr-Abl positive cells.

JAK2 up-regulates the activity of TET2 by phosphorylation at Tyr1964 (HETSEPTyLRFIKSL), Tyr1939 (CEKYGPDyVPQKSHG).
  Evidence (PMID 30944118; in vitro): Specifically, cytokine receptor-associated JAK2 phosphorylates TET2 at tyrosines 1939 and 1964. Phosphorylated TET2 interacts with the erythroid transcription factor KLF1, and this interaction with TET2 is increased upon exposure to erythropoietin.

JAK2 up-regulates STAT5A by phosphorylation at Tyr694 (LAKAVDGyVKPQIKQ).
  Evidence (PMID 9575217; Saccharomyces cerevisiae): Our mutational analysis suggests that the Stat5 SH2 domain is essential for the interaction with Jak2 and that the kinase domain of Jak2 is sufficient for Jak2-Stat5 interaction. Therefore, the Jak kinase domain may be all that is needed to cause Stat phosphorylation in situations where receptor docking is dispensable. [...] Most obviously, mutation of Tyr694 (Stat5a) or Tyr699 (Stat5b) to phenylalanine abolishes phosphorylation

TP53 (Cellular tumor antigen p53) down-regulates Proliferation (phenotype) (indirect).
  Evidence (PMID 7667317; Homo sapiens, fibroblast): P53 controls both the G2/M and the G1 cell cycle checkpoints and mediates reversible growth arrest in human fibroblasts

TP53 up-regulates Apoptosis (phenotype) (indirect).
  Evidence (PMID 24212651; Homo sapiens): P53 is a nuclear transcription factor with a pro-apoptotic function

TP53 down-regulates the activity of BCL2 by binding.
  Evidence (PMID 19007744; Homo sapiens; Cytosolic p53): Mechanistic insights into the mitochondrial function of wtp53 came when it was realized that mitochondrially translocated p53 interacts directly with members of the Bcl-2 family, which are central in governing the induction of mitochondrial outer membrane permeabilization. In response to stress, wtp53 interacts with and neutralizes the anti-apoptotic members Bcl-xL and Bcl-2. This interaction stimulates MOMP and subsequent apoptosis

TP53 increases the expression of MDM2 by transcriptional regulation (indirect).
  Evidence (PMID 7958853; Mus musculus): The p53 tumor suppressor protein trans-activates mdm2 itself, which is therefore considered a component of a p53 negative feedback loop.

TP53 represses the expression of BCL2 by transcriptional regulation (indirect).
  Evidence (PMID 10329733): P53 suppresses the activation of the Bcl-2 promoter by the Brn-3a POU family transcription factor.

PTPRC (Receptor-type tyrosine-protein phosphatase C) down-regulates the activity of JAK2 by dephosphorylation at Tyr1008 (LPQDKEYyKVKEPGE), Tyr1007 (VLPQDKEyYKVKEPG).
  Evidence (PMID 11201744; Mus musculus): CD45 is a JAK phosphatase and negatively regulates cytokine receptor signalling these results show that CD45 dephosphorylates functionally important tyrosine residues. It should be noted that, as with our phosphatase assays in vitro, Tyr 1022 and Tyr 1023 of JAK1, Tyr 1007 and Tyr 1008 of JAK2, and Tyr 1054 and Tyr 1055 of Tyk2 are indeed hyperphosphorylated in cd45-deficient cells
  Evidence (PMID 11201744; Mus musculus, BMMC cell): CD45 is a JAK phosphatase and negatively regulates cytokine receptor signalling
  Evidence (PMID 24252238; Homo sapiens): Src homology-2 (SH2) containing tyrosine phosphatase and CD45 tyrosine phosphatase play a major role in modulating JAK-STAT pathway. SH2 containing tyrosine phosphatases include SHP1 and SHP2 (shatterproof 1 & 2). Their SH2 domains allow attachment to the phospho-tyrosine residues present on activated receptors, JAKs or STAT proteins, leading to dephosphorylation of the substrates.

KIT (Mast/stem cell growth factor receptor Kit) up-regulates KIT by phosphorylation at Tyr703 (DHAEAALyKNLLHSK), Tyr936 (SESTNHIySNLANCS).
  Evidence (PMID 10377264; Homo sapiens): Identification of tyr-703 and tyr-936 as autophosphorylation sites in c-kit/scfr

KIT up-regulates the activity of JAK2 by binding.
  Evidence (PMID 15526160; Homo sapiens): C-Kit stimulates rapid and transient tyrosine phosphorylation of JAK2. JAK2 was found to be constitutively associated with c-Kit, with increased association after ligand stimulation of c-Kit

KIT up-regulates the activity of KIT by phosphorylation at Tyr570 (INGNNYVyIDPTQLP), Tyr823 (DIKNDSNyVVKGNAR), Tyr568 (EEINGNNyVYIDPTQ).
  Evidence (PMID 12824176; Homo sapiens): Upon binding its ligand, stem cell factor (scf), c-kit forms an active dimer that autophosphorylates itself and activates a signaling cascade that induces cell growth./ Tyr-568 and tyr-570 are significantly phosphorylated
  Evidence (PMID 12824176; Homo sapiens): Upon binding its ligand, stem cell factor (scf), c-kit forms an active dimer that autophosphorylates itself and activates a signaling cascade that induces cell growth. / tyr-823 is the last tyrosine residue to be autophosphorylated

KIT up-regulates the activity of CBL by phosphorylation.
  Evidence (PMID 15315962; Homo sapiens): The activated KIT in turn induces phosphorylation and activation of Cbl proteins.

KIT up-regulates the activity of GRB2 by binding; regulator modified by phosphorylation:Tyr703.
  Evidence (PMID 10377264; Homo sapiens): We furthermore demonstrate that the adapter protein Grb2 is a specific binding partner for both phosphorylated Tyr-703 and phosphorylated Tyr-936, whereas the adapter protein Grb7 binds selectively to phosphorylated Tyr-936.

KIT up-regulates the activity of PTPN11 by phosphorylation.
  Evidence (PMID 22806893; Mus musculus, 32D cell): SHP2 can be phosphorylated at 2 C-terminal tyrosyl residues by receptor tyrosine kinases, including KIT as well as cytosolic tyrosine kinases, including Src and Abl. The level of tyrosyl phosphorylation of SHP2 has been associated with its recruitment to the receptor.Thus, pharmacologic inhibition of SHP2 phosphatase function might permit SHP2 to return to its inactive conformation resulting in reduced tyrosine phosphorylation.

KIT up-regulates the activity of ERK1/2 (protein family) (indirect).
  Evidence (PMID 15526160; Homo sapiens, mast cell): A number of studies have demonstrated the ability of SCF to activate the Ras-Erk pathway. The adapter protein Grb2 can directly associate with phosphorylated Y703 and Y936 in c-Kit

SPI1 (Transcription factor PU.1) up-regulates Differentiation (phenotype) (indirect).
  Evidence (PMID 20861919; Homo sapiens): In the myeloid compartment, Gfi1 is part of a regulatory network that determines lineage fate decision between granulocyte and monocyte/macrophage development. In this compartment, Gfi1 antagonizes the function of the transcription factor Pu.1. Pu.1 promotes monocytic differentiation, whereas Gfi1 enhances granulocytic differentiation.
  Evidence (PMID 12130514; Mus musculus, myeloid progenitor cell): The transcription factor PU.1 is required for normal blood cell development. PU.1 regulates the expression of a number of crucial myeloid genes, such as the macrophage colony-stimulating factor (M-CSF) receptor, the granulocyte colony-stimulating factor (G-CSF) receptor, and the granulocyte-macrophage colony-stimulating factor (GM-CSF) receptor. Myeloid cells derived from PU.1(-/-) mice are blocked at the earliest stage of myeloid differentiation, similar to the blast cells that are the hallmark of human acute myeloid leukemia (AML). These facts led us to hypothesize that molecular abnormalities involving the PU.1 gene could contribute to the development of AML.

SPI1 increases the expression of SPI1 by transcriptional regulation (indirect).
  Evidence (PMID 15767686; Homo sapiens): These data suggest that a potential positive autoregulatory loop mediated through an upstream regulatory element is essential for proper PU.1 gene expression.These data demonstrate that PU.1 protein is in a complex binding to a site within the kb −14 URE, suggesting that autoregulation through this region might be important for expression of PU.1.

SPI1 represses the expression of GATA2 by transcriptional regulation (indirect).
  Evidence (PMID 12433372; Homo sapiens): Using these progenitors and a conditionally activatable PU.1 protein, we show that PU.1 can negatively regulate expression of the GATA-2 gene.The above experiments suggested that PU.1 may physiologically downregulate the expression of the GATA-2 gene during the differentiation of myeloid progenitors into macrophages.

SPI1 increases the expression of MEIS1 by transcriptional regulation (indirect).
  Evidence (PMID 26622774; Homo sapiens): In the present study, PU.1 siRNA was demonstrated to efficiently inhibit the transcription level of oncogene MEIS1 in the human acute myeloid non-MLL leukemia U937 cell line. In addition, PU.1, as a positive regulator of MEIS1, performed a crucial role in maintaining cell proliferation.

RXRA (Retinoic acid receptor RXR-alpha) up-regulates the activity of PML-RARalpha (fusion protein) by binding.
  Evidence (PMID 17613434; Mus musculus): RXR Binding Increases the DNA-Binding Affinity of PML/RARA. Here, we demonstrate that the presence of the RARA heterodimeric partner RXR in the PML/RARA complex is required for leukemogenesis in transgenic mice. RXR greatly facilitates the binding of PML/RARA to DNA, but titration of RXR by PML/RARA could also contribute to transformation.

HOXA9 (Homeobox protein Hox-A9) down-regulates Differentiation (phenotype) (indirect).
  Evidence (PMID 14701735; Homo sapiens, hematopoietic stem cell): Here we demonstrate that MLL-ENL immortalizes cells mainly through inducing a reversible block on myeloid differentiation that is dependent on upregulation of Hoxa9 and Meis1 and that enforced expression of these two genes is sufficient to substitute for MLL-ENL function.

HOXA9 up-regulates the activity of MEIS1 by binding.
  Evidence (PMID 9343407; in vitro; 2): We now show that the Hoxa-9 protein physically interacts with Meis1 proteins. Hox proteins from the other AbdB-like paralogs, Hoxa-10, Hoxa-11, Hoxd-12, and Hoxb-13, also form DNA binding complexes with Meis1b. DNA binding complexes formed by Meis1 with Hox proteins dissociate much more slowly than DNA complexes with Meis1 alone, suggesting that Hox proteins stabilize the interactions of Meis1 proteins with their DNA targets.

FLT3 (Receptor-type tyrosine-protein kinase FLT3) represses the expression of CEBPA by transcriptional regulation (indirect).
  Evidence (PMID 16146838; Homo sapiens): Oncogenic mutations of Flt3 also result in the activation of aberrant signaling pathways, including strong activation of STAT5, induction of STAT target genes, and repression of myeloid transcription factors c/EBP-3 and Pu.1.
  Evidence (PMID 14592841; Mus musculus): Thus, induction of C/EBPα and PU.1 expression is inhibited in 32D cells due to the expression of FLT3/ITD

FLT3 up-regulates FLT3 by phosphorylation at Tyr591 (SSDNEYFyVDFREYE), Tyr597 (FYVDFREyEYDLKWE), Tyr599 (VDFREYEyDLKWEFP), Tyr589 (TGSSDNEyFYVDFRE).
  Evidence (PMID 11971190; Homo sapiens): Previously we reported that flt3 with itd (flt3/itd) formed a homodimer and was autophosphorylated on tyrosine residuewe examined the role of tyr residues (y589, y591, y597 and y599) in the jm domain in the activation of flt3. In wt-flt3, these tyr residues were important for the fl-dependent activation

FLT3 represses the expression of SPI1 by transcriptional regulation (indirect).
  Evidence (PMID 14592841; Mus musculus): This data confirms that PU.1 is a downstream target of activated C/EBPα and is suppressed in FLT3/ITD-expressing cells as a result of C/EBPα suppression.
  Evidence (PMID 16146838): Oncogenic mutations of Flt3 also result in the activation of aberrant signaling pathways, including strong activation of STAT5, induction of STAT target genes, and repression of myeloid transcription factors c/EBP-3 and Pu.1.

FLT3 up-regulates the activity of FLT3 by phosphorylation at Tyr591 (SSDNEYFyVDFREYE), Tyr969 (VSECPHTyQNRRPFS), Tyr589 (TGSSDNEyFYVDFRE), Tyr842 (DIMSDSNyVVRGNAR).
  Evidence (PMID 16627759; Mus musculus, BA/F3 cell): In vitro mapping of FLT3 autophosphorylation sites Tryptic peptides covering more than 80% of the FLT3 kinase domain were recovered, and 5 tyrosine residues (Y591, Y726, Y842, Y955, and Y969) within this region were phosphorylated. This finding suggests that the combination of tyrosine residues 589 and 591 is required for activation of STAT-5 signaling pathways.
  Evidence (PMID 31395582; Homo sapiens): A mutation at tyrosine 969, which inhibits activation of downstream signaling by FLT3-ITD.
  Evidence (PMID 16627759; Mus musculus, BA/F3 cell): In vitro mapping of FLT3 autophosphorylation sites Tryptic peptides covering more than 80% of the FLT3 kinase domain were recovered, and 5 tyrosine residues (Y591, Y726, Y842, Y955, and Y969) within this region were phosphorylated.

FLT3 acts, with unknown effect, on FLT3 by phosphorylation at Tyr726 (KEHNFSFyPTFQSHP), Tyr969 (VSECPHTyQNRRPFS), Tyr955 (ADAEEAMyQNVDGRV), Tyr842 (DIMSDSNyVVRGNAR).
  Evidence (PMID 16627759; Mus musculus, BA/F3 cell): In vitro mapping of FLT3 autophosphorylation sites Tryptic peptides covering more than 80% of the FLT3 kinase domain were recovered, and 5 tyrosine residues (Y591, Y726, Y842, Y955, and Y969) within this region were phosphorylated.
  Evidence (PMID 28271164; Mus musculus, BA/F3 cell): Tyrosine 842 in the activation loop is required for full transformation by the oncogenic mutant FLT3-ITD Phosphorylation on several critical tyrosine residues is known to be essential for FLT3 signaling. Among these tyrosine residues, Y842 is located in the so-called activation loop.

FLT3 up-regulates the activity of RUNX1 (indirect).
  Evidence (PMID 28213513; Homo sapiens): Our finding that RUNX1 protein levels are dependent on FLT3-ITD signaling in AML cells and that, together, they synergize to generate AML. […]Our work demonstrated that Tyr phosphorylation within the ID region of RUNX1 is critical for its oncogenic potential,

FLT3 up-regulates the activity of AKT (protein family) (indirect).
  Evidence (PMID 16266983; Homo sapiens): We show that the presence of Flt3-ITD constitutively activates Akt (PKB), a key serine-threonine kinase within the phosphatidylinositol 3-kinase pathway.

FLT3 increases the expression of ID1 by transcriptional regulation (indirect).
  Evidence (PMID 18559972; Mus musculus): In this study, we used specific tyrosine kinase inhibitors to identify critical target genes that are regulated by oncogenic tyrosine kinases. Using oligonucleotide microarrays, we identified genes that are either up- or down-regulated by selective small molecule inhibitors that target the ABL, PDGFβR, or FLT3 kinases. Genes induced by these inhibitors are presumably repressed by activated tyrosine kinases.Among these genes, we detected a 5- to 50-fold reduction in Id1 expression when the cancer cells were treated with inhibitors.

FLT3 down-regulates the activity of IDH2 by phosphorylation at Tyr107 (SALATQKySVAVKCA).
  Evidence (PMID 34289383; Homo sapiens, acute myeloid leukemia cell): FLT3 promotes mIDH2 acetylation through Y107 phosphorylation of mIDH2 that enhances ACAT1 recruitment,

FLT3 up-regulates the activity of ERK1/2 (protein family) (indirect).
  Evidence (PMID 30552988; Homo sapiens): Oncogenic, constitutively active mutants of FLT3 are known to be expressed in acute myeloid leukemia and to correlate with poor prognosis. Activation of the receptor mediates cell survival, cell proliferation and differentiation of cells. Several of the signal transduction pathways downstream of FLT3 have been shown to include various members of the SRC family of kinases (SFKs). They are involved in regulating the activity of RAS/ERK pathways through the scaffolding protein GAB2 and the adaptor protein SHC.
  Evidence (PMID 14981546; Mus musculus): These data confirm previous findings that FLT3 receptors with ITD mutations efficiently trigger the activation of ERK, STAT5 and Akt in the absence of FL stimulation.

FLT3 up-regulates the activity of IDH1 by phosphorylation at Tyr391 (PNVQRSDyLNTFEFM), Tyr42 (VELDLHSyDLGIENR).
  Evidence (PMID 34289383; in vitro): Moreover, in an in vitro kinase assay, purified recombinant FLT3 (rFLT3) phosphorylated recombinant IDH2 R140Q mutant but did not alter its catalytic activity (Figure 1C), whereas rFLT3 phosphorylated mIDH1 protein and enhanced its catalytic activity

FLT3 up-regulates the activity of STAT5A by phosphorylation at Tyr694 (LAKAVDGyVKPQIKQ).
  Evidence (PMID 12796379; Mus musculus, BA/F3 cell): FLT3-ITDs induced a strong activation of STAT5. FLT3-ITD mutants induce an autophosphorylation of the receptor, interleukin 3-independent growth in Ba/F3 cells, and a strong STAT5 and mitogen-activated protein kinase (MAPK) activation.
  Evidence (PMID 17356133; Mus musculus, 32D cell): in vitro kinase assays revealed that STAT5 is a direct target of Flt3

FLT3 increases the expression of MYC (indirect).
  Evidence (PMID 25280219; Homo sapiens): MYC expression was relatively higher (P <0Æ1) in theFLT3/ITD-positive AML samples compared to non-mutant FLT3 AML.

FLT3 up-regulates the activity of AKT (protein family) by phosphorylation.
  Evidence (PMID 14981546; Mus musculus, BA/F3 cell): These data confirm previous findings that FLT3 receptors with ITD mutations efficiently trigger the activation of ERK, STAT5 and Akt in the absence of FL stimulation.

FLT3 up-regulates the activity of GRB2 by binding.
  Evidence (PMID 10080542; Mus musculus): FL stimulation induces association of Grb2 with Flt3, SHP-2,and Shc

FLT3 up-regulates the activity of PTPN11 by binding; regulator modified by phosphorylation:Tyr599.
  Evidence (PMID 16684964; Mus musculus, 32D cell): Y599 was additionally found to interact with the protein tyrosine phosphatase SHP2 in a phosphorylation-dependent manner. As Y599F-Flt3-32D was unable to associate with and to phosphorylate SHP2 and since silencing of SHP2 in WT-Flt3-expressing cells mimicked the Y599F-Flt3 phenotype, we hypothesize that recruitment of SHP2 to pY599 contributes to FL-mediated Erk activation and proliferation.

CDKN2A (Cyclin-dependent kinase inhibitor 2A) down-regulates Proliferation (phenotype) (indirect).
  Evidence (PMID 7972006; Homo sapiens, carcinoma cell): Transfection of the p16INK4 cDNA expression vector into carcinoma cells inhibits their colony-forming efficiency and the p16INK4 expressing cells are selected against with continued passage in vitro. These results are consistent with the hypothesis that p16INK4 is a tumor-suppressor protein and that genetic and epigenetic abnormalities in genes controlling the G1 checkpoint can lead to both escape from senescence and cancer formation.

CEBPA (CCAAT/enhancer-binding protein alpha) up-regulates Differentiation (phenotype) (indirect).
  Evidence (PMID 16319681; Homo sapiens, myeloid progenitor cell): The transcription factor C/EBPalpha controls differentiation and proliferation in normal granulopoiesis in a stage-specific manner. Loss of C/EBPalpha function in myeloid cells in vitro and in vivo leads to a block to myeloid differentiation similar to that which is observed in malignant cells from patients with acute myeloid leukemia. The finding of C/EBPalpha alterations in subgroups of acute myeloid leukemia patients suggests a direct link between critically decreased C/EBPalpha function and the development of the disorder.

CEBPA increases the expression of SPI1 by transcriptional regulation.
  Evidence (PMID 14592841; Mus musculus): Activation of C/EBPα induces PU.1 expression, cell cycle arrest, and differentiation in 32D cells expressing FLT3/ITD
  Evidence (PMID 17671233; Mus musculus): C/EBPα binds and activates the PU.1 distal enhancer to induce monocyte lineage commitment.Transcriptional induction of PU.1 by C/EBPα may play a role in myeloid lineage specification.

CEBPA up-regulates the quantity of CEBPA by transcriptional regulation.
  Evidence (PMID 11283671; Homo sapiens, myeloid leukemia cell): Here, we demonstrate that C/EBPα indeed activates its promoter in transient transfection assays in myeloid cells.

CEBPA represses the expression of MYC by transcriptional regulation (indirect).
  Evidence (PMID 12032779; Homo sapiens): Several different transcription factors have been implicated in the down-regulation of c-myc expression during differentiation, including C/EBPalpha, CTCF, BLIMP-1, and RFX1.

RUNX1 increases the expression of CDKN2A by transcriptional regulation (indirect).
  Evidence (PMID 12091906; Homo sapiens): AML1 binds to a six base pair DNA sequence (TGT/cGGT) that is present in many hematopoietic-specific genes.The p53 promoter does not contain any perfect AML1 DNA-binding sites (TGT/cGGT), but the human p14ARF promoter contains eight such sites (Fig. 1a), as well as multiple sites that match the broader consensus sequence (PyGPy/AGGT) or that have a single change from the consensus site.AML1 regulates the p14ARF promoter through an AML1 consensus DNA-binding site.

Genes: AFF1, AFF4, AKT1, AKT2, AKT3, ASXL1, BCL2, BRAF, CBFB, CBL, CCNA1, CCNT1, CDK9, CDKN2A, CEBPA, CHUK, DNMT3A, FBXW7, FLT3, FLT3LG, GATA2, GRB2, HOXA9, ID1, IDH1, IDH2, IKBKB, IKBKG, JAK2, KIT, KITLG, KMT2A, KRAS, MAP2K1, MAP2K2, MAPK1, MAPK3, MDM2, MECOM, MEIS1, MEN1, MLLT1, MYC, NFKB1, NPM1, PDPK1, PIK3CA, PIM1, PIM2, PIM3, PTPN11, PTPRC, RELA, RUNX1, RXRA, SOS1, SP1, SPI1, STAT5A, TET2, TP53, WT1